Pathway: urea degradation
Organism: Hahella chejuensis (strain KCTC 2396)

Class: Nitrogen metabolism

Sub-pathway: CO(2) and NH(3) from urea (urease route)
Step 1 of 1: Urease subunit gamma, gene ureA (HCH_04521), UniProt Q2SDQ3, EC 3.5.1.5
  urea + 2 H2O + H(+) = hydrogencarbonate + 2 NH4(+) [RHEA:20557]
  Location: Cytoplasm
  Evidence for the pathway: by sequence model
Step 1 of 1: Urease subunit beta, gene ureB (HCH_04522), UniProt Q2SDQ2, EC 3.5.1.5
  urea + 2 H2O + H(+) = hydrogencarbonate + 2 NH4(+) [RHEA:20557]
  Location: Cytoplasm
  Evidence for the pathway: by sequence model
Step 1 of 1: Urease subunit alpha, gene ureC (HCH_04523), UniProt Q2SDQ1, EC 3.5.1.5
  urea + 2 H2O + H(+) = hydrogencarbonate + 2 NH4(+) [RHEA:20557]
  Cofactors: Ni cation
  Location: Cytoplasm
  Evidence for the pathway: by sequence model
